Reaction: H+ + NADPH + O2 + Cholesterol <-> H2O + NADP+ + Cholesterol-5alpha,6beta-epoxide (SABIO-RK)